MNXR191549: reaction in the MetaNetX namespace

Reaction: FMNH2 + 2 H(+) + O2 + L-arginine = FMN + N(omega)-hydroxy-L-arginine + H2O
Mass and charge balanced.
Compounds:
- FMNH2 (MNXM1107623; chebi:57618), C17H21N4O9P, charge -2, SMILES CC1=C(C)C=C2C(=C1)NC1=C(NC(=O)NC1=O)N2C[C@H](O)[C@H](O)[C@H](O)COP(=O)([O-])[O-]
- H(+) (MNXM1; mnx:PROTON), H, charge 1, SMILES [H+]
- O2 (MNXM735438; chebi:15379), O2, charge 0, SMILES O=O
- L-arginine (MNXM739527; chebi:32682), C6H15N4O2, charge 1, SMILES NC(=[NH2+])NCCC[C@H]([NH3+])C(=O)[O-]
- FMN (MNXM1364147; chebi:17621), C17H21N4O9P, charge 0, SMILES CC1=C(C)C=C2C(=C1)N=C1C(=O)NC(=O)N=C1N2C[C@H](O)[C@H](O)[C@H](O)COP(=O)(O)O
- N(omega)-hydroxy-L-arginine (MNXM1371096; chebi:60107), C6H15N4O3, charge 1, SMILES [NH2+]=C(NO)NCCC[C@H]([NH3+])C(=O)[O-]
- H2O (WATER; mnx:WATER), H2O, charge 0, SMILES [H]O[H]

The same reaction in each source database:
- MetaCyc RXN-13566: 2 L-arginine + 2 a reduced flavodoxin + 2 dioxygen => 2 Nomega-hydroxy-L-arginine + 2 an oxidized flavodoxin + 2 H2O
